Organism: Homo sapiens

Regulation collected from pathway and interaction resources:
- CREB1 (Cyclic AMP-responsive element-binding protein 1) activates [this gene product] [SPIKE; PMID 20864035]
- Signalling regulators without a cited paper, each activates [this gene product]: CASP3 [KEGG]
- TP53 (Cellular tumor antigen p53) induces transcription of [this gene product] [ExTRI, NTNU.Curated; PMID 16897187, 21522185]
- AR (Androgen receptor) regulates transcription of [this gene product] [HTRIdb; PMID 20610535]
- E2F4 (Transcription factor E2F4) regulates transcription of [this gene product] [HTRIdb; PMID 17531812]
- Binding partners, no direction known: PTN [HPRD, SPIKE; PMID 16169070, 16713569]

Intercellular roles and location: intracellular, transmembrane

Target: GSDME
Identifier: O60443
Protein name: Gasdermin-E